tetraketide pyrone (cpd22976) in ModelSEED biochemistry

formula C12H16O4, charge 0, mass 224.0; SMILES CCCCCC(=O)Cc1cc(=O)cc(O)o1; InChIKey SQZYRENNWKPYDM-UHFFFAOYSA-N

Synonyms: HTAL; hexanoyl triacetic acid lactone

MetaCyc CPD-11506

Formed in:
- 3 H+ + 3 Malonyl-CoA + Hexanoyl-CoA <=> 4 CoA + 3 CO2 + tetraketide pyrone (rxn21044, EC 2.3.1.-)
Consumed in:
- CoA + tetraketide pyrone => 3,5,7-Trioxododecanoyl-CoA (rxn42241)